Scheme illustrating ON and OFF states of the canonical Hippo signaling pathway
p21‐Activated Kinase 1 (Pak1) as an Element in Functional and Dysfunctional Interplay Among the Myocardium, Adipose Tissue, and Pancreatic Beta Cells. Paola C. Rosas, et al. Compr Physiol. 2025 Mar 10;15(2). PMC11894248, F4

Scheme illustrating ON and OFF states of the canonical Hippo signaling pathway. The right panel of the scheme depicts evidence summarized in the text. Demonstrating in the basal homeostatic OFF state, there is relative suppression or restraint of phosphorylations in the Hippo pathway, which permits the nuclear transcriptional activator complex Yap (yes associated protein) and Taz (transcriptional coactivator with PDZ‐binding motif) to move from a cytoplasmic location into the nucleus, relieving transcriptional repression by TEAD (targeting transcriptional enhanced associate domains). As more fully discussed in the text and summarized in Figure 5, this transcriptional activation is important in the homeostasis of the physiologically stable state of the myocardium, adipose tissue, and pancreatic β‐cells, as indicated by the scroll at the right side of the scheme. Evidence indicates that in dysfunction in these tissues, there is a shift in the balance to the Hippo “ON” or unrestrained state, shown in the left panel, in which phosphorylated Yap is retained in the cytoplasm in a process that depends on a cascade of upstream phosphorylation signals. Activation of Mst1/2 (sterile 20‐like kinase 1 and 2) in combination with Sav (scaffolding protein Salvador) results in the activation of Lats1/2 (large tumor suppressor 1 and 2) that, in combination with MOB1A and 1B (Mps one binder 1A and B) promote phosphorylation of Yap/Taz, preventing its entry into the nucleus. In a dominant ON state, there is suppression of nuclear signaling promoting dysfunction, as listed as indicated in Figure 5. As indicated in Figure 1, the cytoplasmic Yap may sequestrate in the cytoplasm or be removed by ubiquitin‐related mechanisms involving specific forms of 14‐3‐3 proteins

Automatic matches of the figure's words to Homo sapiens gene names (unchecked): MST1, LATS1, MOB1A, MOB2
